Npbwr1 (MGI:MGI:891989)
GO-CAM causal activity model. Organism: Mus musculus.

Annotated activities:
- Npbwr1 acts causally upstream of or within regulation of metabolic process [mutant phenotype: PMID 12925742]